YTA6 (SGD:S000005995)
GO-CAM causal activity model. Organism: Saccharomyces cerevisiae S288C.

Annotated activities:
- YTA6 has ATP hydrolysis activity [sequence similarity: PMID 7754704]
Other statements:
- YTA6 (located in cell cortex) [direct assay: PMID 11553699]
- YTA6 (located in cytoplasm) [high throughput direct assay: PMID 22842922]